# BirA regulon

Organism: Vibrio vulnificus CMCP6
Source: RegPrecise 3
Regulator type: Transcription factor
Regulation mode: repressor
Size: 6 genes in 2 operons
Method: comparative genomics reconstruction; positions are relative to the first gene's start codon

Regulated operons:
- bioB-bioF-bioC-bioD. Site: ATGTAAACT-(16)-TGTTGACAG at -102 (score 7.8). Genes: bioB (VV1_2943): Biotin synthase (EC 2.8.1.6); bioF (VV1_2942): 8-amino-7-oxononanoate synthase (EC 2.3.1.47); bioC (VV1_2941): Biotin synthesis protein bioC; bioD (VV1_2940): Dethiobiotin synthetase (EC 6.3.3.3).
- bioA-bioA. Site: CTGTCAACA-(16)-AGTTTACAT at -72 (score 7.8). Genes: bioA (VV1_2944): Adenosylmethionine-8-amino-7-oxononanoate aminotransferase (EC 2.6.1.62); bioA (VV1_2945): Adenosylmethionine-8-amino-7-oxononanoate aminotransferase (EC 2.6.1.62).

Biological process: Biotin biosynthesis
Effector: Biotin
Regulator family: BirA
Regulator locus tag: VV1_1198
Regulog: BirA - Vibrionales
